# Angelica dahurica root (JP19)
KEGG drug D06779

[Properties]
  Source: Angelica dahurica
  Component: Byakangelicin, Byakangelicol, Imperatorin, Phellopterin, Oxypeucedanin, Xanthotoxin, Marmesin, Scopoletin, Anhydrobyakangelicin, Neobyakangelicol, alpha-Pinene, Comphene, beta-Pinene, Myrcene, alpha-Phellandrene, alpha-Phellandrene, delta3-Carene, alpha-Terpinene, Terpinolene, 4-Vinylguaiacol, Isoelemicin, beta-Elemicin, Caryophyllene, Ligustilide, Osthol, Isoimperatorin

[Efficacy]
  Analgesic, Antidote, Antipyretic, Pus discharge

[Classification]
  Therapeutic category of drugs in Japan > 5  Crude drugs and Chinese medicine formulations > 51  Crude drugs > 510  Crude drugs > 5100  Crude drugs
  Risk category of Japanese OTC drugs > Second-class OTC drugs > Crude drugs > Angelica dahurica root
  Risk category of Japanese OTC drugs > Third-class OTC drugs > Crude drugs > Angelica dahurica root
  Traditional Chinese Medicine in Japan > Crude drugs > Diaphoretic drugs > Diaphoretic drugs pungent in flavor and warm in property
  Crude drugs > Dicot plants: asterids > Apiaceae (carrot family)
  Drugs listed in the Japanese Pharmacopoeia > Crude drugs

[Comment]
  Angelica dahurica root
  Major component: Byakangelicol
  Therapeutic category: 5100
  Product: D06779<JP>

[Cross-references]
  PubChem: 47208430
